phosphofurin acidic cluster sorting protein 1
KEGG ortholog K23290
Symbol: PACS1

Diseases:
  Autosomal dominant intellectual developmental disorder (H00773)

Functional classification:
  KEGG Orthology (KO) > Brite Hierarchies > Protein families: genetic information processing > Membrane trafficking
  Membrane trafficking > Endosome - Golgi transport > Others > Others

Genes in model organisms:
  Homo sapiens (human): PACS1
  Mus musculus (house mouse): Pacs1
  Rattus norvegicus (rat): Pacs1
  Danio rerio (zebrafish): pacs1b, pacs1a

References:
  Crump CM et al. PACS-1 binding to adaptors is required for acidic cluster motif-mediated protein traffic. EMBO J 20:2191-201 (2001) PMID:11331585
